Relations of Homo sapiens ACO2 in Comparative Toxicogenomics Database, through Pathway Commons
Gene-to-gene relations here were derived automatically, often by joining two papers through a shared chemical. They need not mean that one gene acts on the other.

ACO2 catalyses a step that precedes the step catalysed by IL1B.
ACO2 changes the state of ATP5PF [PMID 15949477]; BCL2 [PMID 17136320]; BID [PMID 19464277, 23660334]; CASP3 [PMID 19464277, 23660334, 26884717]; IL2 [PMID 22429591]; MMP2 [PMID 11929863, 17561096]; PARP1 [PMID 24100277]; PRNP [PMID 19697239]; PTK2 [PMID 16124896, 17888894, 19464277, 22440610, 22710416, 23660334 and 1 more]; TP53 [PMID 17136320, 22886373].
ACO2 controls consumption of ethanol.
ACO2 controls production of reactive oxygen species.
ACO2 is affected by 17beta-estradiol [PMID 18354059]; 2,2',4,4'-Tetrabromodiphenyl ether [PMID 31675489]; 2,4,6-tribromophenol [PMID 31675489]; Aluminum [PMID 16906525]; Arsenic Trioxide [PMID 19364129]; Bisphenol B [PMID 34186270]; CGP 52608 [PMID 28238834]; Gold [PMID 28433809]; Manganese [PMID 9675333, 16625280, 17469137]; Selenium [PMID 19244175]; Vitamin E [PMID 19244175]; atrazine [PMID 22378314]; benzo[a]pyrene [PMID 32717239]; bisphenol A [PMID 31601247, 31675489, 37567409]; bisphenol F [PMID 34186270]; citric acid [PMID 16624386]; cobalt dichloride [PMID 19320972]; decabromodiphenyl ether [PMID 31675489]; doxorubicin [PMID 29385562, 29803840]; fenofibrate [PMID 24752549]; ferric ammonium citrate [PMID 16625280]; ivermectin [PMID 32959892]; linalool [PMID 24752549]; manganese(II) chloride [PMID 9675333, 16625280]; menadione [PMID 20044591].
ACO2 is affected by nickel dichloride [PMID 17018869]; nickel sulfate [PMID 18651567]; paracetamol [PMID 25704631, 32479839]; paraquat [PMID 11520895, 15234109, 21517855]; perfluorooctanoic acid [PMID 26879310]; poly(ethylene imine) [PMID 28433809]; ribonucleotide; rotenone [PMID 11520895, 21570952]; selenomethionine [PMID 17222674]; sunitinib [PMID 31533062]; temozolomide [PMID 31758290]; valproic acid [PMID 29154799]; zinc dichloride [PMID 16624386].
ACO2 is in a complex with RORA.